Curated chemical-gene interactions, Comparative Toxicogenomics Database (part 2 of 2)
Organism: Homo sapiens

- the compound affects the reaction [Irinotecan results in increased apoptotic process], in HT29 Cells (PMID 17236550)
- [the compound co-treated with bafilomycin A1] results in increased apoptotic process, in Lung, Cell Line, Tumor (PMID 25981168)
- [the compound co-treated with Chloroquine] results in increased apoptotic process, in Lung, Cell Line, Tumor (PMID 25979647)
- [the compound co-treated with Cisplatin] results in increased apoptotic process, in Lung, Cell Line, Tumor (PMID 25979647)
- the compound inhibits the reaction [Deoxycholic Acid results in increased apoptotic process], in HCT116 Cells (PMID 14747693)
- the compound promotes the reaction [Oxaliplatin results in increased apoptotic process], in Colon, Cell Line, Tumor (PMID 12906920)
- the compound promotes the reaction [Oxaliplatin results in increased apoptotic process], in HT29 Cells (PMID 13680161)
- the compound results in increased apoptotic process, in Lung, Cell Line, Tumor (PMID 17473213, 19760159, 21037017)
- the compound results in increased apoptotic process, in Keratinocytes, Cell Line, Tumor (PMID 20846305)
- the compound results in increased apoptotic process, in Breast, Cell Line, Tumor (PMID 18089711)
- the compound results in increased apoptotic process, in Epithelium, Cell Line, Tumor (PMID 20088784)
- the compound results in increased apoptotic process, in A549 Cells (PMID 28942004)
- leptomycin B promotes the reaction [the compound results in increased apoptotic process], in A549 Cells (PMID 28942004)
- Lovastatin promotes the reaction [the compound results in increased apoptotic process], in Lung, Cell Line, Tumor (PMID 19760159)
- [MIR578 affects the susceptibility to the compound] which affects apoptotic process, in Lung, Cell Line, Tumor (PMID 37948135)
- pyrazolanthrone inhibits the reaction [the compound results in increased apoptotic process], in Keratinocytes, Cell Line, Tumor (PMID 20846305)
- SNAI2 inhibits the reaction [the compound results in increased apoptotic process], in Lung, Cell Line, Tumor (PMID 21037017)
- SOCS2 protein affects the reaction [[MIR578 affects the susceptibility to the compound] which affects apoptotic process], in Lung, Cell Line, Tumor (PMID 37948135)
- the compound results in decreased ATP biosynthetic process, in Hepatocytes, Cells, Cultured (PMID 29655783)
- Chloroquine promotes the reaction [[the compound co-treated with Cisplatin] results in increased autophagosome assembly], in Lung, Cell Line, Tumor (PMID 25979647)
- [the compound co-treated with Cisplatin] results in increased autophagosome assembly, in Lung, Cell Line, Tumor (PMID 25979647)
- the compound results in increased autophagosome assembly, in Lung, Cell Line, Tumor (PMID 25979647)
- [ATG5 protein affects autophagy] promotes the reaction [the compound results in increased cell death], in Lung, Cell Line, Tumor (PMID 21655094)
- [Chloroquine results in decreased autophagy] promotes the reaction [the compound results in increased cell death], in Lung, Cell Line, Tumor (PMID 21655094)
- the compound results in increased autophagy, in Lung, Cell Line, Tumor (PMID 21655094)
- the compound results in decreased cell chemotaxis, in Lung, Cell Line, Tumor (PMID 38517198)
- FOXO3 affects the reaction [the compound results in decreased cell cycle], in Breast, Cell Line, Tumor (PMID 18089711)
- [the compound co-treated with Irinotecan] affects cell cycle, in HT29 Cells (PMID 17236550)
- the compound results in decreased cell cycle, in Keratinocytes, Cell Line, Tumor (PMID 17513607)
- the compound results in decreased cell cycle, in Breast, Cell Line, Tumor (PMID 18089711)
- the compound results in decreased cell cycle, in Lung, Cell Line, Tumor (PMID 17145836)
- the compound results in decreased cell cycle, in Epithelium, Cell Line, Tumor (PMID 20088784)
- the compound results in decreased cell cycle, in Skin, Cell Line, Tumor (PMID 17094457)
- the compound results in decreased cell cycle, in Pulmonary Alveoli, Cell Line, Tumor (PMID 17094457)
- 25-hydroxycholesterol promotes the reaction [the compound results in increased cell death], in A549 Cells (PMID 27447558)
- 25-hydroxycholesterol promotes the reaction [the compound results in increased cell death], in Lung, Cell Line, Tumor (PMID 27447558)
- [25-hydroxycholesterol results in increased susceptibility to the compound] which results in increased cell death, in A549 Cells (PMID 27447558)
- betulin promotes the reaction [the compound results in increased cell death], in A549 Cells (PMID 27447558)
- betulin promotes the reaction [the compound results in increased cell death], in Lung, Cell Line, Tumor (PMID 27447558)
- [betulin results in increased susceptibility to the compound] which results in increased cell death, in A549 Cells (PMID 27447558)
- [cucurbitacin B co-treated with the compound] results in increased cell death, in HT29 Cells (PMID 26183715)
- [cucurbitacin B co-treated with the compound] results in increased cell death, in HCT116 Cells (PMID 26183715)
- EGFR inhibits the reaction [the compound results in increased cell death], in Keratinocytes, Cell Line, Tumor (PMID 20846305)
- fatostatin promotes the reaction [the compound results in increased cell death], in A549 Cells (PMID 27447558)
- fatostatin promotes the reaction [the compound results in increased cell death], in Lung, Cell Line, Tumor (PMID 27447558)
- [fatostatin results in increased susceptibility to the compound] which results in increased cell death, in A549 Cells (PMID 27447558)
- the compound inhibits the reaction [bisphenol AF results in decreased cell death], in MCF-7 Cells (PMID 31059536)
- the compound inhibits the reaction [bisphenol AF results in decreased cell death], in Mammary Glands, Human, Cell Line, Tumor (PMID 31059536)
- the compound promotes the reaction [25-hydroxycholesterol results in increased cell death], in Lung, Cell Line, Tumor (PMID 27447558)
- the compound promotes the reaction [betulin results in increased cell death], in A549 Cells (PMID 27447558)
- the compound promotes the reaction [betulin results in increased cell death], in Lung, Cell Line, Tumor (PMID 27447558)
- the compound promotes the reaction [fatostatin results in increased cell death], in A549 Cells (PMID 27447558)
- the compound promotes the reaction [fatostatin results in increased cell death], in Lung, Cell Line, Tumor (PMID 27447558)
- the compound results in increased cell death, in Keratinocytes, Cell Line, Tumor (PMID 20846305)
- the compound results in increased cell death, in Lung, Cell Line, Tumor (PMID 21655094, 24518598, 27447558)
- the compound results in increased cell death, in A549 Cells (PMID 27447558)
- the compound results in increased cell death, in Pluripotent Stem Cells, Myocytes, Cardiac (PMID 31533062)
- the compound results in increased cell death, in HT29 Cells (PMID 26183715)
- the compound results in increased cell death, in HCT116 Cells (PMID 26183715)
- leptomycin B promotes the reaction [the compound results in increased cell death], in Lung, Cell Line, Tumor (PMID 28942004)
- MARVELD1 protein affects the reaction [fatostatin promotes the reaction [the compound results in increased cell death]], in A549 Cells (PMID 27447558)
- MARVELD1 protein affects the reaction [the compound promotes the reaction [fatostatin results in increased cell death]], in A549 Cells (PMID 27447558)
- MARVELD1 protein affects the reaction [the compound results in increased cell death], in A549 Cells (PMID 27447558)
- [MARVELD1 protein results in decreased susceptibility to the compound] which results in decreased cell death, in A549 Cells (PMID 27447558)
- Oleic Acid inhibits the reaction [betulin promotes the reaction [the compound results in increased cell death]], in A549 Cells (PMID 27447558)
- Oleic Acid inhibits the reaction [the compound promotes the reaction [betulin results in increased cell death]], in A549 Cells (PMID 27447558)
- SREBF1 protein affects the reaction [the compound results in increased cell death], in A549 Cells (PMID 27447558)
- the compound promotes the reaction [Tretinoin results in increased cell differentiation], in HL-60 Cells (PMID 18305561)
- [Tretinoin co-treated with the compound] results in increased cell differentiation, in U937 Cells (PMID 18305561)
- U 0126 inhibits the reaction [the compound promotes the reaction [Tretinoin results in increased cell differentiation]], in HL-60 Cells (PMID 18305561)
- the compound results in decreased cell growth, in Lung, Cell Line, Tumor (PMID 38517198)
- [cucurbitacin B co-treated with the compound] results in decreased cell population proliferation, in HT29 Cells (PMID 26183715)
- [cucurbitacin B co-treated with the compound] results in decreased cell population proliferation, in HCT116 Cells (PMID 26183715)
- [the compound co-treated with Lovastatin] results in decreased cell population proliferation, in Lung, Cell Line, Tumor (PMID 19760159)
- the compound inhibits the reaction [EGF protein results in decreased cell population proliferation], in Epidermis, Cell Line, Tumor (PMID 19380191)
- the compound inhibits the reaction [EGF protein results in increased cell population proliferation], in Epithelium, Cell Line, Tumor (PMID 20088784)
- the compound results in decreased cell population proliferation, in Breast, Cell Line, Tumor (PMID 14679152)
- the compound results in decreased cell population proliferation, in Keratinocytes, Cell Line, Tumor (PMID 17513607)
- the compound results in decreased cell population proliferation, in HT29 Cells (PMID 13680161, 17513607, 26183715)
- the compound results in decreased cell population proliferation, in Lung, Cell Line, Tumor (PMID 15604279, 17145836, 17473213)
- the compound results in decreased cell population proliferation, in Epithelium, Cell Line, Tumor (PMID 20088784)
- the compound results in decreased cell population proliferation, in Epidermis, Cell Line, Tumor (PMID 19380191)
- the compound results in decreased cell population proliferation, in Skin, Cell Line, Tumor (PMID 17094457)
- the compound results in decreased cell population proliferation, in Pulmonary Alveoli, Cell Line, Tumor (PMID 17094457)
- the compound results in decreased cell population proliferation, in Head, Cell Line, Tumor (PMID 19318490)
- the compound results in decreased cell population proliferation, in Spine (PMID 20404966)
- the compound results in decreased cell population proliferation, in A549 Cells (PMID 28942004)
- the compound results in decreased cell population proliferation, in HCT116 Cells (PMID 26183715)
- [the compound results in decreased cell population proliferation] which results in decreased expression of MKI67 protein, in Lung, Cell Line, Tumor (PMID 38517198)
- leptomycin B promotes the reaction [the compound results in decreased cell population proliferation], in A549 Cells (PMID 28942004)
- [MIR578 affects the susceptibility to the compound] which affects cell population proliferation, in Lung, Cell Line, Tumor (PMID 37948135)
- [[MIR578 affects the susceptibility to the compound] which affects cell population proliferation] which affects the expression of MKI67 protein, in Lung, Cell Line, Tumor (PMID 37948135)
- [pirfenidone results in increased susceptibility to the compound] which results in decreased cell population proliferation, in HCT116 Cells (PMID 28739874)
- [pirfenidone results in increased susceptibility to the compound] which results in decreased cell population proliferation, in A549 Cells (PMID 28739874)
- [pirfenidone results in increased susceptibility to the compound] which results in decreased cell population proliferation, in Colon, Cell Line, Tumor (PMID 28739874)
- [pirfenidone results in increased susceptibility to the compound] which results in decreased cell population proliferation, in Pancreas, Cell Line, Tumor (PMID 28739874)
- SOCS2 protein affects the reaction [[MIR578 affects the susceptibility to the compound] which affects cell population proliferation], in Lung, Cell Line, Tumor (PMID 37948135)
- SOCS2 protein affects the reaction [[[MIR578 affects the susceptibility to the compound] which affects cell population proliferation] which affects the expression of MKI67 protein], in Lung, Cell Line, Tumor (PMID 37948135)
- benzyloxycarbonyl-valyl-alanyl-aspartyl-fluoromethane inhibits the reaction [the compound promotes the reaction [FASLG protein results in decreased cellular metabolic process]], in A549 Cells (PMID 31168030)
- brusatol promotes the reaction [the compound results in decreased cellular metabolic process], in Lung, Cell Line, Tumor (PMID 33465425)
- Chloroquine promotes the reaction [[Cisplatin co-treated with the compound] results in decreased cellular metabolic process], in Lung, Cell Line, Tumor (PMID 25979647)
- [Cisplatin co-treated with the compound] results in decreased cellular metabolic process, in Lung, Cell Line, Tumor (PMID 25979647)
- [the compound co-treated with cucurbitacin B] results in decreased cellular metabolic process, in HT29 Cells (PMID 26183715)
- [the compound co-treated with cucurbitacin B] results in decreased cellular metabolic process, in HCT116 Cells (PMID 26183715)
- the compound inhibits the reaction [bisphenol AF results in increased cellular metabolic process], in MCF-7 Cells (PMID 31059536)
- the compound inhibits the reaction [bisphenol AF results in increased cellular metabolic process], in Mammary Glands, Human, Cell Line, Tumor (PMID 31059536)
- the compound promotes the reaction [brusatol results in decreased cellular metabolic process], in Lung, Cell Line, Tumor (PMID 33465425)
- the compound promotes the reaction [cinobufagin results in decreased cellular metabolic process], in Hep G2 Cells (PMID 34619160)
- the compound promotes the reaction [cinobufagin results in decreased cellular metabolic process], in Hepatocytes, Cell Line, Tumor (PMID 34619160)
- the compound promotes the reaction [FASLG protein results in decreased cellular metabolic process], in A549 Cells (PMID 31168030)
- the compound promotes the reaction [FASLG protein results in decreased cellular metabolic process], in Connective Tissue, Cell Line, Tumor (PMID 31168030)
- the compound results in decreased cellular metabolic process, in A549 Cells (PMID 25979647, 31168030)
- the compound results in decreased cellular metabolic process, in Lung, Cell Line, Tumor (PMID 25979647, 30993382, 33465425)
- the compound results in decreased cellular metabolic process, in Breast, Cell Line, Tumor (PMID 34998818)
- the compound results in decreased cellular metabolic process, in Hep G2 Cells (PMID 34619160)
- the compound results in decreased cellular metabolic process, in Hepatocytes, Cell Line, Tumor (PMID 34619160)
- the compound results in decreased cellular metabolic process, in HT29 Cells (PMID 26183715)
- the compound results in decreased cellular metabolic process, in HCT116 Cells (PMID 26183715)
- [the compound results in increased susceptibility to FASLG protein] which results in decreased cellular metabolic process, in A549 Cells (PMID 31168030)
- [the compound results in increased susceptibility to FASLG protein] which results in decreased cellular metabolic process, in Connective Tissue, Cell Line, Tumor (PMID 31168030)
- Methionine promotes the reaction [the compound results in decreased cellular metabolic process], in Lung, Cell Line, Tumor (PMID 38521369)
- [Methionine results in increased susceptibility to the compound] which results in decreased cellular metabolic process, in Lung, Cell Line, Tumor (PMID 38521369)
- TP53 protein affects the reaction [the compound promotes the reaction [FASLG protein results in decreased cellular metabolic process]], in A549 Cells (PMID 31168030)
- the compound results in decreased creatine kinase activity, in Lung, Cell Line, Tumor (PMID 30237564)
- betulin promotes the reaction [the compound results in increased defense response to tumor cell], in A549 Cells (PMID 27447558)
- [betulin promotes the reaction [the compound results in increased defense response to tumor cell]] which results in decreased expression of SREBF1 protein, in A549 Cells (PMID 27447558)
- the compound promotes the reaction [betulin results in increased defense response to tumor cell], in A549 Cells (PMID 27447558)
- [the compound promotes the reaction [betulin results in increased defense response to tumor cell]] which results in decreased expression of and results in decreased phosphorylation of EGFR protein, in A549 Cells (PMID 27447558)
- [the compound promotes the reaction [betulin results in increased defense response to tumor cell]] which results in decreased expression of SREBF1 protein, in A549 Cells (PMID 27447558)
- the compound results in increased defense response to tumor cell, in A549 Cells (PMID 27447558)
- [the compound results in increased defense response to tumor cell] which results in decreased expression of and results in decreased phosphorylation of EGFR protein, in A549 Cells (PMID 27447558)
- [cucurbitacin B co-treated with the compound] results in increased DNA catabolic process, endonucleolytic, in HT29 Cells (PMID 26183715)
- [cucurbitacin B co-treated with the compound] results in increased DNA catabolic process, endonucleolytic, in HCT116 Cells (PMID 26183715)
- the compound results in increased DNA catabolic process, endonucleolytic, in HT29 Cells (PMID 26183715)
- the compound results in increased DNA catabolic process, endonucleolytic, in HCT116 Cells (PMID 26183715)
- the compound affects estrogen secretion, in Lung, Cell Line, Tumor (PMID 38517198)
- [the compound affects estrogen secretion] which results in decreased secretion of Estradiol, in Lung, Cell Line, Tumor (PMID 38517198)
- the compound results in decreased histone H3-K36 dimethylation, in Lung, Cell Line, Tumor (PMID 38521369)
- Methionine inhibits the reaction [the compound results in decreased histone H3-K36 dimethylation], in Lung, Cell Line, Tumor (PMID 38521369)
- the compound inhibits the reaction [TNF protein results in increased MAPK cascade], in Liver, Cell Line, Tumor (PMID 15841081)
- the compound results in decreased MAPK cascade, in Breast, Cell Line, Tumor (PMID 14679152)
- the compound results in decreased MAPK cascade, in Keratinocytes, Cell Line, Tumor (PMID 17513607)
- the compound results in decreased MAPK cascade, in Head, Cell Line, Tumor (PMID 19318490)
- [[the compound co-treated with Cisplatin] results in increased negative regulation of mitotic cell cycle] which results in increased mitotic G1 phase, in Lung, Cell Line, Tumor (PMID 25979647)
- [the compound results in increased negative regulation of mitotic cell cycle] which results in increased mitotic G1 phase, in Lung, Cell Line, Tumor (PMID 25979647)
- the compound results in increased negative regulation of ATP biosynthetic process, in Intestines, Jejunum, Spheroids, Cellular (PMID 37660997)
- Betulinic Acid promotes the reaction [the compound results in increased negative regulation of cell population proliferation], in Lung, Cell Line, Tumor (PMID 30136359)
- the compound promotes the reaction [Curcumin results in increased negative regulation of cell population proliferation], in Skin, Melanocytes, Cell Line, Tumor (PMID 34994998)
- [the compound results in decreased response to antineoplastic agent] inhibits the reaction [the compound results in increased negative regulation of cell population proliferation], in Mouth, Cell Line, Tumor (PMID 23582742)
- the compound results in increased negative regulation of cell population proliferation, in Lung, Cell Line, Tumor (PMID 30136359)
- the compound results in increased negative regulation of cell population proliferation, in Mouth, Cell Line, Tumor (PMID 23582742)
- the compound results in increased negative regulation of cell population proliferation, in Skin, Melanocytes, Cell Line, Tumor (PMID 34994998)
- [the compound results in decreased response to antineoplastic agent] inhibits the reaction [the compound results in increased negative regulation of G1/S transition of mitotic cell cycle], in Mouth, Cell Line, Tumor (PMID 23582742)
- the compound results in increased negative regulation of G1/S transition of mitotic cell cycle, in Mouth, Cell Line, Tumor (PMID 23582742)
- Betulinic Acid promotes the reaction [the compound results in increased negative regulation of mitotic cell cycle], in Lung, Cell Line, Tumor (PMID 30136359)
- [the compound co-treated with Cisplatin] results in increased negative regulation of mitotic cell cycle, in Lung, Cell Line, Tumor (PMID 25979647)
- [the compound co-treated with ON123300] results in increased negative regulation of mitotic cell cycle, in Brain, Cell Line, Tumor (PMID 24568969)
- the compound promotes the reaction [Betulinic Acid results in increased negative regulation of mitotic cell cycle], in Lung, Cell Line, Tumor (PMID 30136359)
- the compound results in increased negative regulation of mitotic cell cycle, in A549 Cells (PMID 28942004)
- the compound results in increased negative regulation of mitotic cell cycle, in Lung, Cell Line, Tumor (PMID 25979647, 30136359)
- leptomycin B promotes the reaction [the compound results in increased negative regulation of mitotic cell cycle], in A549 Cells (PMID 28942004)
- 1,2,5,6-dibenzanthracene promotes the reaction [the compound results in increased positive regulation of apoptotic process], in Lung, Cell Line, Tumor (PMID 28652202)
- Betulinic Acid promotes the reaction [the compound results in increased positive regulation of apoptotic process], in Lung, Cell Line, Tumor (PMID 30136359)
- the compound promotes the reaction [Betulinic Acid results in increased positive regulation of apoptotic process], in Lung, Cell Line, Tumor (PMID 30136359)
- the compound results in increased positive regulation of apoptotic process, in Lung, Epithelial Cells, Cell Line, Tumor (PMID 26298006)
- the compound results in increased positive regulation of apoptotic process, in Lung, Cell Line, Tumor (PMID 28652202, 30136359)
- PCNT protein inhibits the reaction [the compound results in increased positive regulation of apoptotic process], in Lung, Epithelial Cells, Cell Line, Tumor (PMID 26298006)
- PGRMC1 protein inhibits the reaction [the compound results in increased positive regulation of apoptotic process], in Lung, Epithelial Cells, Cell Line, Tumor (PMID 26298006)
- EGFR gene mutant form promotes the reaction [the compound results in increased positive regulation of autophagosome assembly], in Lung, Epithelial Cells, Cell Line, Tumor (PMID 27639429)
- the compound results in increased positive regulation of autophagosome assembly, in Lung, Epithelial Cells, Cell Line, Tumor (PMID 27639429)
- EGFR gene mutant form promotes the reaction [the compound promotes the reaction [Chloroquine results in decreased positive regulation of autophagosome maturation]], in Lung, Epithelial Cells, Cell Line, Tumor (PMID 27639429)
- the compound promotes the reaction [Chloroquine results in decreased positive regulation of autophagosome maturation], in Lung, Epithelial Cells, Cell Line, Tumor (PMID 27639429)
- CYP1A1 protein promotes the reaction [1,2,5,6-dibenzanthracene promotes the reaction [the compound results in increased positive regulation of cell death]], in Lung, Cell Line, Tumor (PMID 28652202)
- Drugs, Chinese Herbal promotes the reaction [the compound results in increased positive regulation of cell death], in Breast, Cell Line, Tumor (PMID 25856345)
- EGFR gene mutant form promotes the reaction [the compound results in increased positive regulation of cell death], in Lung, Epithelial Cells, Cell Line, Tumor (PMID 27639429)
- the compound results in increased positive regulation of cell death, in Breast, Cell Line, Tumor (PMID 25856345)
- the compound results in increased positive regulation of cell death, in Lung, Epithelial Cells, Cell Line, Tumor (PMID 27639429)
- the compound promotes the reaction [Arsenic Trioxide results in increased positive regulation of cell differentiation], in Cell Line, Tumor (PMID 20226526)
- the compound inhibits the reaction [bisphenol A results in increased positive regulation of cell population proliferation], in Endometrium, Cell Line, Tumor (PMID 30022450)
- the compound results in increased positive regulation of ERK1 and ERK2 cascade, in Cell Line, Tumor (PMID 20226526)
- 1,2,5,6-dibenzanthracene promotes the reaction [the compound results in decreased positive regulation of mitochondrial membrane potential], in Lung, Cell Line, Tumor (PMID 28652202)
- Betulinic Acid promotes the reaction [the compound results in decreased positive regulation of mitochondrial membrane potential], in Lung, Cell Line, Tumor (PMID 30136359)
- the compound results in decreased positive regulation of mitochondrial membrane potential, in Lung, Cell Line, Tumor (PMID 28652202, 30136359)
- the compound results in increased positive regulation of p38MAPK cascade, in Cell Line, Tumor (PMID 20226526)
- the compound results in decreased positive regulation of protein import into nucleus, in Pluripotent Stem Cells, Cells, Cultured (PMID 24154490)
- 1,2,5,6-dibenzanthracene promotes the reaction [the compound results in increased positive regulation of reactive oxygen species biosynthetic process], in Lung, Cell Line, Tumor (PMID 28652202)
- the compound results in increased positive regulation of reactive oxygen species biosynthetic process, in Lung, Cell Line, Tumor (PMID 28652202)
- Chloroquine promotes the reaction [[Cisplatin co-treated with the compound] results in increased protein lipidation], in Lung, Cell Line, Tumor (PMID 25979647)
- Chloroquine promotes the reaction [the compound results in increased protein lipidation], in Lung, Cell Line, Tumor (PMID 25979647)
- [Cisplatin co-treated with the compound] results in increased protein lipidation, in Lung, Cell Line, Tumor (PMID 25979647)
- the compound results in increased protein lipidation, in Lung, Cell Line, Tumor (PMID 25979647)
- [Methionine results in increased susceptibility to the compound] which affects reactive oxygen species metabolic process, in Lung, Cell Line, Tumor (PMID 38521369)
- [[Methionine results in increased susceptibility to the compound] which affects reactive oxygen species metabolic process] which results in increased abundance of Reactive Oxygen Species, in Lung, Cell Line, Tumor (PMID 38521369)
- [Betulinic Acid results in increased response to antineoplastic agent] which results in increased susceptibility to the compound, in Lung, Cell Line, Tumor (PMID 30136359)
- the compound results in decreased response to antineoplastic agent, in Mouth, Cell Line, Tumor (PMID 23582742)
- [the compound results in decreased response to antineoplastic agent] which results in decreased susceptibility to Afatinib, in Mouth, Cell Line, Tumor (PMID 23582742)
- [the compound results in decreased response to antineoplastic agent] which results in decreased susceptibility to Erlotinib Hydrochloride, in Mouth, Cell Line, Tumor (PMID 23582742)
- [the compound results in decreased response to antineoplastic agent] which results in decreased susceptibility to the compound, in Mouth, Cell Line, Tumor (PMID 23582742)
- [the compound results in decreased response to antineoplastic agent] which results in increased expression of CSF2 protein, in Mouth, Cell Line, Tumor (PMID 23582742)
- [the compound results in decreased response to antineoplastic agent] which results in increased expression of CXCL8 protein, in Mouth, Cell Line, Tumor (PMID 23582742)
- [the compound results in decreased response to antineoplastic agent] which results in increased expression of HBEGF protein, in Mouth, Cell Line, Tumor (PMID 23582742)
- [the compound results in decreased response to antineoplastic agent] which results in increased expression of PTX3 protein, in Mouth, Cell Line, Tumor (PMID 23582742)
- [the compound results in decreased response to antineoplastic agent] which results in increased expression of SERPINE1 protein, in Mouth, Cell Line, Tumor (PMID 23582742)
- [the compound results in decreased response to antineoplastic agent] which results in increased expression of TIMP1 protein, in Mouth, Cell Line, Tumor (PMID 23582742)
- [the compound results in decreased response to antineoplastic agent] which results in increased expression of VEGFA protein, in Mouth, Cell Line, Tumor (PMID 23582742)
- the compound results in decreased sarcomere organization, in Pluripotent Stem Cells, Myocytes, Cardiac (PMID 31533062)
- the compound results in increased susceptibility to natural killer cell mediated cytotoxicity, in Colon, Cell Line, Tumor (PMID 21951556)
- the compound results in increased susceptibility to natural killer cell mediated cytotoxicity, in Lung, Cell Line, Tumor (PMID 21499124)
- the compound results in decreased wound healing, spreading of cells, in Brain, Astrocytes, Cell Line, Tumor (PMID 30549224)
- the compound results in decreased wound healing, spreading of cells, in Lung, Cell Line, Tumor (PMID 38517198)

Compound: Gefitinib (MeSH D000077156)
